Curated chemical-gene interactions, Comparative Toxicogenomics Database
Organism: Mus musculus

The compound results in increased expression of mRNA:
- Fosl1, Il1rl1, Rad51ap1 (PMID 19000923)

The compound results in increased activity of protein:
- Nfe2l2, Nr1i3 (PMID 30203046)

The compound results in increased expression of protein:
- Cyp1a2 (PMID 15742976)

Interactions in context:
- AADAC protein results in increased hydrolysis of the compound (PMID 22207054)
- CYP1A2 protein affects the metabolism of the compound (PMID 15742976)
- CYP1A2 protein results in increased metabolism of the compound (PMID 10445756, 30503582)
- [CYP1A2 protein results in increased metabolism of the compound] which results in increased chemical synthesis of Acetaminophen (PMID 30503582)
- the compound inhibits the reaction [CYP1A2 protein results in increased oxidation of Uroporphyrinogens] (PMID 1567206)
- CYP3A11 protein results in increased metabolism of the compound (PMID 25956474)
- Resveratrol inhibits the reaction [CYP3A11 protein results in increased metabolism of the compound] (PMID 25956474)
- XPA gene mutant form results in increased susceptibility to the compound (PMID 16464479)

Compound: Phenacetin (MeSH D010615)
